Endocrine Regulation of Extra-skeletal Organs by Bone-derived Secreted Protein and the effect of Mechanical Stimulation
Endocrine Regulation of Extra-skeletal Organs by Bone-derived Secreted Protein and the effect of Mechanical Stimulation. Yuxiang Du, et al. Front Cell Dev Biol. 2021;9:778015. PMC8652208, F3

Mechanical stimulation as an influencing factor of bone-derived factors. OCN rises within 1 hour after mechanical stimulation, and through the participation of actin binding protein cofilin, it promotes ASR, memory and muscle function. Mechanical stimulation also promotes the content of OPN, the Akt1 signaling pathway can promote bone remodeling caused by mechanical stress and hypertension-related vascular remodeling. The relationship between SOST content and mechanical stimulation is that SOST rises sharply after short-term mechanical stimulation and then drops below the baseline level. Long-term stimulation slows down the increase of SOST, which has an inhibitory effect. SOST promotes bone resorption and improves the bone density and microstructure of CKD rats through the Wnt signaling pathway. FGF23 rises briefly after receiving mechanical stimulation, and then drops to the baseline level slowly. Through Klotho-FGF23 signaling pathway, the activation of bone cells is enhanced and parameters of uremia will be improved.

Text mining of the figure suggests these Homo sapiens genes: SOST, MICE, AKT1, FGF23
Text mining of the figure suggests these Mus musculus genes: Sost, Akt1, Fgf23
